Organism: Polynucleobacter necessarius subsp. necessarius (strain STIR1)

Member: Phosphatidylglycerol--prolipoprotein diacylglyceryl transferase, gene lgt (Pnec_1231), UniProt B1XVJ0, EC 2.5.1.145
  L-cysteinyl-[prolipoprotein] + a 1,2-diacyl-sn-glycero-3-phospho-(1'-sn-glycerol) = an S-1,2-diacyl-sn-glyceryl-L-cysteinyl-[prolipoprotein] + sn-glycerol 1-phosphate + H(+) [RHEA:56712]
  Location: Cell inner membrane; Multi-pass membrane protein
  Evidence for the pathway: by sequence model

Pathway: lipoprotein biosynthesis (diacylglyceryl transfer) (protein modification) in Polynucleobacter necessarius subsp. necessarius (strain STIR1).
